Organism: Saccharomyces cerevisiae S288C
Source: Saccharomyces Genome Database

Activated targets (1):
- INO1 (YJL153C), inositol-3-phosphate synthase INO1: cellular response to inositol starvation

Repressed targets (1):
- NDC80 (YIL144W), kinetochore-associated Ndc80 complex subunit NDC80: Northern assay, meiotic prophase I; Western blot, meiotic prophase I; meiotic prophase I; mitotic cell cycle; chromatin immunoprecipitation-qPCR, mitotic cell cycle

Regulator: UME6
Regulator gene: YDR207C, DNA-binding transcriptional regulator UME6
